Reaction: FADH2 + ubiquinone-8 + 2 H(+) = FAD + ubiquinol-8
Mass and charge balanced.
Compounds:
- FADH2 (MNXM1105762; chebi:58307), C27H33N9O15P2, charge -2, SMILES CC1=CC2=C(C=C1C)N(C[C@H](O)[C@H](O)[C@H](O)COP(=O)([O-])OP(=O)([O-])OC[C@H]1O[C@@H](N3C=NC4=C3N=CN=C4N)[C@H](O)[C@@H]1O)C1=C(N2)C(=O)NC(=O)N1
- ubiquinone-8 (MNXM1368798; chebi:61683), C49H74O4, charge 0, SMILES COC1=C(OC)C(=O)C(C/C=C(\C)CC/C=C(\C)CC/C=C(\C)CC/C=C(\C)CC/C=C(\C)CC/C=C(\C)CC/C=C(\C)CCC=C(C)C)=C(C)C1=O
- H(+) (MNXM1; mnx:PROTON), H, charge 1, SMILES [H+]
- FAD (MNXM1364149; chebi:57692), C27H33N9O15P2, charge 0, SMILES CC1=CC2=C(C=C1C)N(C[C@H](O)[C@H](O)[C@H](O)COP(=O)(O)OP(=O)(O)OC[C@H]1O[C@@H](N3C=NC4=C3N=CN=C4N)[C@H](O)[C@@H]1O)C1=NC(=O)NC(=O)C1=N2
- ubiquinol-8 (MNXM191; chebi:61682), C49H76O4, charge 0, SMILES COC1=C(O)C(C)=C(C/C=C(\C)CC/C=C(\C)CC/C=C(\C)CC/C=C(\C)CC/C=C(\C)CC/C=C(\C)CC/C=C(\C)CCC=C(C)C)C(O)=C1OC

The same reaction in each source database:
- BiGG: Flavin adenine dinucleotide oxidized + Ubiquinol-8 = Flavin adenine dinucleotide reduced + Ubiquinone-8
- ModelSEED: FADH2 + Ubiquinone-8 = FAD + Ubiquinol-8
- VMH: Flavin adenine dinucleotide reduced + Ubiquinone-8 => Flavin adenine dinucleotide oxidized + Ubiquinol-8

Names: Succinate dehydrogenase(ubiquinone-8),mitochondrial; Succinate dehyrdogenase; succinate dehyrdogenase; SUCD4

Source identifiers: BiGG SUCD3_u8m, BiGG SUCD4, ModelSEED rxn10126, VMH SUCD4
MetaNetX MNXR146493
